# HMGN2 (high mobility group nucleosomal binding domain 2)

Organism: Homo sapiens
Source: PhosphoSitePlus regulatory sites

Modified sites with a known effect (5):
- K3 acetylation: _____MPkRKAEGDA | domain HMG14_17 | function: molecular association, regulation | process: carcinogenesis, inhibited; transcription, inhibited | other binding: DNA (disrupted) | PMID 10207070; 27358110
- K18 sumoylation: KGDKAKVkDEPQRRS | domain HMG14_17 | function: protein stabilization; molecular association, regulation | process: chromatin organization, altered; transcription, induced | other binding: DNA (disrupted) | PMID 24872413
- S25 phosphorylation: KDEPQRRsARLSAKP | domain HMG14_17 | function: intracellular localization | note: Phosphorylation facilitates localization to non-nuclear pools. | PMID 10739259
- S29 phosphorylation: QRRSARLsAKPAPPK | domain HMG14_17 | function: intracellular localization | note: Phosphorylation facilitates localization to non-nuclear pools. | PMID 10739259
- K36 sumoylation: SAKPAPPkPEPKPKK | domain HMG14_17 | function: protein stabilization; molecular association, regulation | process: chromatin organization, altered; transcription, induced | other binding: DNA (disrupted) | PMID 24872413

Protein type: DNA-binding
UniProt: P05204
